MNXR157803: Transport of GluArgLeu, Extracellular

Reaction: PMF (MNXM01) [side 1] + Glutaminyl-Arginyl-Leucine (MNXM744713) [side 1] = PMF (MNXM01) [side 2] + Glutaminyl-Arginyl-Leucine (MNXM744713) [side 2]
Mass and charge balanced. Transport between compartments.
Compounds:
- PMF (MNXM01; mnx:PMF), H, charge 1, SMILES [H+]
- Glutaminyl-Arginyl-Leucine (MNXM744713; biggM:gluargleu), C17H32N6O6, charge 0, SMILES CC(C)C[C@@H](NC(=O)[C@H](CCCNC(N)=[NH2+])NC(=O)[C@H](N)CCC(=O)[O-])C(=O)O

The same reaction in each source database:
- BiGG GLUARGLEUt (Transport of GluArgLeu, Extracellular): H+ [cytosol] + Glutaminyl-Arginyl-Leucine [cytosol] = H+ [extracellular] + Glutaminyl-Arginyl-Leucine [extracellular]
